Organism: Homo sapiens
Source: CORUM
Purification: anti bait coimmunoprecipitation
Reference: PMID 16116434

Subunits (7):
- FANCA (FA complementation group A): Fanconi anemia group A protein
- FANCB (FA complementation group B): Fanconi anemia group B protein
- FANCC (FA complementation group C): Fanconi anemia group C protein
- FANCE (FA complementation group E): Fanconi anemia group E protein
- FANCF (FA complementation group F): Fanconi anemia group F protein
- FANCG (FA complementation group G): Fanconi anemia group G protein
- FANCM (FA complementation group M): Fanconi anemia group M protein

Complex: FA core complex (Fanconi anemia core complex)
Functions: nucleus; DNA damage response; protein ubiquitination
Disease: FA complex is involved in Fanconi anemia (FA) disease.
